Lobenzarit sodium (JP19/USAN)
KEGG drug D01808
Also called: Lobenzarit disodium; Carfenil (TN)

Properties:
- Formula: C14H8ClNO4. 2Na
- Exact mass: 334.9937
- Mol weight: 335.65

Efficacy:
- Antirheumatic, Immunomodulator

Diseases:
- Rheumatoid arthritis

Classification:
- Drugs listed in the Japanese Pharmacopoeia > Chemicals

Cross-references:
- CAS: 64808-48-6
- PubChem: 7848870
- ChEBI: 31778
- LigandBox: D01808
- J-GLOBAL: J22.689K
